# mmu-miR-302d-3p

Organism: Mus musculus
Source: miRTarBase
Content: experimentally tested microRNA to target interactions; genes are those of the organism named

Repressed targets with strong evidence (1):
- Cdkn1a (cyclin dependent kinase inhibitor 1A): Luciferase reporter assay, qRT-PCR, Western blot (site CCTCAGACCTGAATAGCACTTT, ACCGTGGGTGTCAAAGCACTTA); PMID 18978791

Weak evidence from HITS-CLIP, PMID 21258322 (61):
- A830018L16Rik (RIKEN cDNA A830018L16 gene)
- Abl2 (ABL proto-oncogene 2, non-receptor tyrosine kinase)
- Acat1 (acetyl-Coenzyme A acetyltransferase 1)
- Adarb1 (adenosine deaminase, RNA-specific, B1)
- Anapc16 (anaphase promoting complex subunit 16)
- Asxl2 (ASXL transcriptional regulator 2)
- Ca5b (carbonic anhydrase 5B)
- Camk4 (calcium/calmodulin-dependent protein kinase IV)
- Cd300a (CD300A molecule)
- Chek2 (checkpoint kinase 2)
- Chic1 (cysteine-rich hydrophobic domain 1)
- Chrnb4 (cholinergic receptor, nicotinic, beta polypeptide 4)
- Cntn2 (contactin 2)
- Cxcl11 (chemokine (C-X-C motif) ligand 11)
- Ddx11 (DEAD/H box helicase 11)
- Diaph2 (diaphanous related formin 2)
- Dkc1 (dyskeratosis congenita 1, dyskerin)
- Elf1 (E74 like ETS transcription factor 1)
- Emc8 (ER membrane protein complex subunit 8)
- Ercc4 (excision repair cross-complementing rodent repair deficiency, complementation group 4)
- Fbxl3 (F-box and leucine-rich repeat protein 3)
- Gabpb2 (GA repeat binding protein, beta 2)
- Gad2 (glutamic acid decarboxylase 2)
- Glrx2 (glutaredoxin 2)
- Glyctk (glycerate kinase)
- Grm1 (glutamate receptor, metabotropic 1)
- H2-T3 (histocompatibility 2, T region locus 3)
- Hecw1 (HECT, C2 and WW domain containing E3 ubiquitin protein ligase 1)
- Hpgds (hematopoietic prostaglandin D synthase)
- Hyal1 (hyaluronoglucosaminidase 1)
- Il10rb (interleukin 10 receptor, beta)
- Kif5b (kinesin family member 5B)
- Lpl (lipoprotein lipase)
- Luc7l2 (LUC7-like 2 (S. cerevisiae))
- Magt1 (magnesium transporter 1)
- Mau2 (MAU2 sister chromatid cohesion factor)
- Mc1r (melanocortin 1 receptor)
- Mpp7 (membrane protein, palmitoylated 7 (MAGUK p55 subfamily member 7))
- Mpv17 (MpV17 mitochondrial inner membrane protein)
- Mtif2 (mitochondrial translational initiation factor 2)
- Nav1 (neuron navigator 1)
- Nol10 (nucleolar protein 10)
- Npy1r (neuropeptide Y receptor Y1)
- Nucleolin (nucleolin multifunctional protein)
- Ogdh (oxoglutarate (alpha-ketoglutarate) dehydrogenase (lipoamide))
- Ppp2r3d (protein phosphatase 2 (formerly 2A), regulatory subunit B'', delta)
- Pwwp2a (PWWP domain containing 2A)
- Samd8 (sterile alpha motif domain containing 8)
- Slc6a2 (solute carrier family 6 (neurotransmitter transporter, noradrenalin), member 2)
- Stxbp4 (syntaxin binding protein 4)
- Tmem245 (transmembrane protein 245)
- Tmlhe (trimethyllysine hydroxylase, epsilon)
- Tns4 (tensin 4)
- Tprkb (Tp53rk binding protein)
- Trim56 (tripartite motif-containing 56)
- Ubxn2a (UBX domain protein 2A)
- Usp45 (ubiquitin specific petidase 45)
- Ybey (ybeY metallopeptidase)
- Zfp607b (zinc finger protein 607B)
- Zfp866 (zinc finger protein 866)
- Zfp882 (zinc finger protein 882)

Weak evidence from HITS-CLIP, PMID 23142080 (2):
- Fam168b (family with sequence similarity 168, member B)
- Galnt4 (polypeptide N-acetylgalactosaminyltransferase 4)

Weak evidence from HITS-CLIP, PMID 23597149 (2):
- Mup13 (major urinary protein 13)
- Mup7 (major urinary protein 7)

Weak evidence from HITS-CLIP, PMID 25083871 (4):
- Nfatc3 (nuclear factor of activated T cells, cytoplasmic, calcineurin dependent 3)
- Zbtb41 (zinc finger and BTB domain containing 41)
- Zfp568 (zinc finger protein 568)
- Myl6b (myosin, light polypeptide 6B)
